One subsystem of OptFlux repository model iCAC490, a genome-scale metabolic model of Clostridium acetobutylicum ATCC 824: 14 reactions and 6 genes.

- H2O + GTP ⇌ Formamidopyrimidine nucleoside triphosphate in the cytoplasm. GTP 8,9-hydrolase (EC 3.5.4.16), encoded by CAC3626.
- H2O + Formamidopyrimidine nucleoside triphosphate ⇌ Formate + H+ + 2,5-Diaminopyrimidine nucleoside triphosphate in the cytoplasm. formamidopyrimidine nucleoside triphosphate amidohydrolase (EC 3.5.4.16), encoded by CAC3626.
- 2,5-Diaminopyrimidine nucleoside triphosphate ⇌ 2,5-Diamino-6-(5'-triphosphoryl-3',4'-trihydroxy-2'-oxopentyl)- in the cytoplasm. 2,5-Diaminopyrimidine nucleoside triphosphate mutase (EC 3.5.4.16, 6.-.-.-), encoded by CAC3626.
- H2O + 2-Amino-4-hydroxy-6-(erythro-1,2,3-trihydroxypropyl)dihydropteridine ⇌ 2,5-Diamino-6-(5'-triphosphoryl-3',4'-trihydroxy-2'-oxopentyl)- in the cytoplasm. 2-Amino-4-hydroxy-6-(erythro-1,2,3-trihydroxypropyl) (EC 3.5.4.16), encoded by CAC3626.
- 2-Amino-4-hydroxy-6-(D-erythro-1,2,3-trihydroxypropyl)-7,8- ⇌ Glycolaldehyde + 2-Amino-4-hydroxy-6-hydroxymethyl-7,8-dihydropteridine in the cytoplasm. 2-amino-4-hydroxy-6-(D-erythro-1,2,3-trihydroxypropyl)-7,8- (EC 4.1.2.25), encoded by CAC2927.
- ATP + 2-Amino-4-hydroxy-6-hydroxymethyl-7,8-dihydropteridine ⇌ AMP + 0.84 H+ + 2-Amino-7,8-dihydro-4-hydroxy-6-(diphosphooxymethyl)pteridine in the cytoplasm. ATP:2-amino-4-hydroxy-6-hydroxymethyl-7,8-dihydropteridine (EC 2.7.6.3), encoded by CAC2927.
- 4-Aminobenzoate + 2-Amino-7,8-dihydro-4-hydroxy-6-(diphosphooxymethyl)pteridine → Diphosphate + 0.37 H+ + Dihydropteroate in the cytoplasm. 2-amino-4-hydroxy-6-hydroxymethyl-7,8-dihydropteridine- (EC 2.5.1.15), encoded by CAC2926.
- ATP + L-Glutamate + 0.47 H+ + Dihydropteroate ⇌ ADP + Orthophosphate + Dihydrofolate in the cytoplasm. 7,8-dihydropteroate:L-glutamate ligase (ADP-forming) (EC 6.3.2.12, 6.3.2.17), encoded by CAC2398.
- NADPH + H+ + Dihydrofolate → NADP+ + Tetrahydrofolate in the cytoplasm. 5,6,7,8-tetrahydrofolate:NADP+ oxidoreductase (EC 1.5.1.3), encoded by CAC3004.
- NADP+ + Dihydrofolate → NADPH + H+ + Folate in the cytoplasm. dihydrofolate:NADP+ oxidoreductase (EC 1.5.1.3), encoded by CAC3004.
- NADH + H+ + Folate → NAD+ + Tetrahydrofolate in the cytoplasm. 5,6,7,8-tetrahydrofolate:NAD+ oxidoreductase (EC 1.5.1.3), encoded by CAC3004.
- NADPH + H+ + Folate → NADP+ + Tetrahydrofolate in the cytoplasm. 5,6,7,8-tetrahydrofolate:NADP+ oxidoreductase (EC 1.5.1.3), encoded by CAC3004.
- Orthophosphate + 2-Amino-4-hydroxy-6-(D-erythro-1,2,3-trihydroxypropyl)-7,8- ⇌ H2O + 0.23 H+ + Dihydroneopterin phosphate in the cytoplasm. NaN (EC 3.6.1.-), encoded by CAC1003|CAC1729|CAC1736|CAC2137|CAC2674|CAC2687|CAC2828|CAC3396|CAC3715.
- H2O + 2-Amino-4-hydroxy-6-(erythro-1,2,3-trihydroxypropyl)dihydropteridine ⇌ Diphosphate + 1.13 H+ + Dihydroneopterin phosphate in the cytoplasm. NaN (EC 3.6.1.-), encoded by CAC1003|CAC1729|CAC1736|CAC2137|CAC2674|CAC2687|CAC2828|CAC3396|CAC3715.

Genes: CAC3626, CAC3004, CAC2398, CAC2926, CAC2927, CAC1003|CAC1729|CAC1736|CAC2137|CAC2674|CAC2687|CAC2828|CAC3396|CAC3715

Subsystem: Folate biosynthesis